Activation, ionotropic GABA Receptor chloride channel leads to Increased, Chloride conductance
Key event relationship 1051, AOP-Wiki
Upstream event: Activation, ionotropic GABA Receptor chloride channel
Downstream event: Increased, Chloride conductance

Part of:
- Ionotropic gamma-aminobutyric acid receptor activation mediated neurotransmission inhibition leading to mortality (AOP 160)